demethylmenaquinone methyltransferase
Rhea reaction RHEA:44784

Enzyme classification: EC 2.1.1.163, demethylmenaquinone methyltransferase
Equation: 2-demethylmenaquinol-10 + S-adenosyl-L-methionine = menaquinol-10 + S-adenosyl-L-homocysteine + H(+)
Left side:
- 2-demethylmenaquinol-10: CHEBI:84546; formula C60H88O2, charge 0; SMILES CC(C)=CCC/C(C)=C/CC/C(C)=C/CC/C(C)=C/CC/C(C)=C/CC/C(C)=C/CC/C(C)=C/CC/C(C)=C/CC/C(C)=C/CC/C(C)=C/Cc1cc(O)c2ccccc2c1O
- S-adenosyl-L-methionine [S-adenosyl-L-methionine zwitterion]: CHEBI:59789; formula C15H23N6O5S, charge 1; SMILES C[S+](CC[C@H]([NH3+])C(=O)[O-])C[C@H]1O[C@@H](n2cnc3c(N)ncnc32)[C@H](O)[C@@H]1O
Right side:
- menaquinol-10: CHEBI:84544; formula C61H90O2, charge 0; SMILES CC(C)=CCC/C(C)=C/CC/C(C)=C/CC/C(C)=C/CC/C(C)=C/CC/C(C)=C/CC/C(C)=C/CC/C(C)=C/CC/C(C)=C/CC/C(C)=C/Cc1c(C)c(O)c2ccccc2c1O
- S-adenosyl-L-homocysteine [S-adenosyl-L-homocysteine zwitterion]: CHEBI:57856; formula C14H20N6O5S, charge 0; SMILES Nc1ncnc2c1ncn2[C@@H]1O[C@H](CSCC[C@H]([NH3+])C(=O)[O-])[C@@H](O)[C@H]1O
- H(+) [hydron]: CHEBI:15378; formula H, charge 1; SMILES [H+]
Reaction SMILES (left to right): CC(C)=CCC/C(C)=C/CC/C(C)=C/CC/C(C)=C/CC/C(C)=C/CC/C(C)=C/CC/C(C)=C/CC/C(C)=C/CC/C(C)=C/CC/C(C)=C/CC1=C(O)C2=CC=CC=C2C(O)=C1.C[S+](CC[C@H]([NH3+])C(=O)[O-])C[C@H]1O[C@@H](N2C=NC3=C2N=CN=C3N)[C@H](O)[C@@H]1O>>CC(C)=CCC/C(C)=C/CC/C(C)=C/CC/C(C)=C/CC/C(C)=C/CC/C(C)=C/CC/C(C)=C/CC/C(C)=C/CC/C(C)=C/CC/C(C)=C/CC1=C(O)C2=CC=CC=C2C(O)=C1C.NC1=NC=NC2=C1N=CN2[C@@H]1O[C@H](CSCC[C@H]([NH3+])C(=O)[O-])[C@@H](O)[C@H]1O.[H+]
Status: approved, chemically balanced.
Gene Ontology function: GO:0043770 demethylmenaquinone methyltransferase activity
Cross-references: MetaCyc RXN-9361
Specific form of: a 2-demethylmenaquinol + S-adenosyl-L-methionine = a menaquinol + S-adenosyl-L-homocysteine + H(+) (RHEA:42640)
